Organism: Cereibacter sphaeroides (strain ATCC 17023 / DSM 158 / JCM 6121 / CCUG 31486 / LMG 2827 / NBRC 12203 / NCIMB 8253 / ATH 2.4.1.) (Rhodobacter sphaeroides)

Sub-pathway: dUMP from dCTP (dUTP route)
Step 2 of 2: Deoxyuridine 5'-triphosphate nucleotidohydrolase, gene dut (RHOS4_22040), UniProt Q3J0B2, EC 3.6.1.23
  dUTP + H2O = dUMP + diphosphate + H(+) [RHEA:10248]
  Cofactors: Mg(2+)
  Evidence for the pathway: by sequence model

Pathway: dUMP biosynthesis (pyrimidine metabolism) in Cereibacter sphaeroides (strain ATCC 17023 / DSM 158 / JCM 6121 / CCUG 31486 / LMG 2827 / NBRC 12203 / NCIMB 8253 / ATH 2.4.1.) (Rhodobacter sphaeroides).
